Organism: Clostridium botulinum (strain ATCC 19397 / Type A)

Sub-pathway: L-seryl-tRNA(Sec) from L-serine and tRNA(Sec)
Step 1 of 1: Serine--tRNA ligase, gene serS (CLB_0022), UniProt A7FQ53, EC 6.1.1.11
  tRNA(Ser) + L-serine + ATP = L-seryl-tRNA(Ser) + AMP + diphosphate + H(+) [RHEA:12292]
  tRNA(Sec) + L-serine + ATP = L-seryl-tRNA(Sec) + AMP + diphosphate + H(+) [RHEA:42580]
  Location: Cytoplasm
  Evidence for the pathway: by sequence model

Sub-pathway: selenocysteinyl-tRNA(Sec) from L-seryl-tRNA(Sec) (bacterial route)
Step 1 of 1: L-seryl-tRNA(Sec) selenium transferase, gene selA (CLB_3001), UniProt A7FXT6, EC 2.9.1.1
  L-seryl-tRNA(Sec) + selenophosphate + H(+) = L-selenocysteinyl-tRNA(Sec) + phosphate [RHEA:22728]
  Cofactors: pyridoxal 5'-phosphate
  Location: Cytoplasm
  Function: Converts seryl-tRNA(Sec) to selenocysteinyl-tRNA(Sec) required for selenoprotein biosynthesis.
  Evidence for the pathway: by sequence model

Pathway: selenocysteinyl-tRNA(Sec) biosynthesis (aminoacyl-trna biosynthesis) in Clostridium botulinum (strain ATCC 19397 / Type A).
